Organism: Schizosaccharomyces pombe
Source: Gene Ontology annotations (PomBase) (part 1 of 2)

Targets (275):
- psu1 (SPAC1002.13c), beta-glucosidase Psu1: target of RNA polymerase II cis-regulatory region sequence-specific DNA binding, high-throughput direct assay, PMID 40015273
- SPOM_SPAC1002.20 (SPAC1002.20), uncharacterized protein: target of RNA polymerase II cis-regulatory region sequence-specific DNA binding, high-throughput direct assay, PMID 40015273
- SPOM_SPAC1039.02 (SPAC1039.02), phosphoprotein phosphatase: target of RNA polymerase II cis-regulatory region sequence-specific DNA binding, high-throughput direct assay, PMID 40015273
- isp5 (SPAC1039.09), amino acid transmembrane transporter Isp5: target of RNA polymerase II cis-regulatory region sequence-specific DNA binding, high-throughput direct assay, PMID 40015273
- pma1 (SPAC1071.10c), P3-type proton ATPase Pma1: target of RNA polymerase II cis-regulatory region sequence-specific DNA binding, high-throughput direct assay, PMID 40015273
- ppk1 (SPAC110.01), serine/threonine protein kinase Ppk1: target of RNA polymerase II cis-regulatory region sequence-specific DNA binding, high-throughput direct assay, PMID 40015273
- SPOM_SPAC110.06 (SPAC110.06), uncharacterized protein: target of RNA polymerase II cis-regulatory region sequence-specific DNA binding, high-throughput direct assay, PMID 40015273
- SPOM_SPAC11D3.04C (SPAC11D3.04c), polyketide cyclase SnoaL-like domain protein: target of RNA polymerase II cis-regulatory region sequence-specific DNA binding, high-throughput direct assay, PMID 40015273
- mfs2 (SPAC11D3.05), MFS family membrane transporter: target of RNA polymerase II cis-regulatory region sequence-specific DNA binding, high-throughput direct assay, PMID 40015273
- SPOM_SPAC11D3.06 (SPAC11D3.06), MatE family transporter: target of RNA polymerase II cis-regulatory region sequence-specific DNA binding, high-throughput direct assay, PMID 40015273
- SPOM_SPAC11D3.19 (SPAC11D3.19), uncharacterized protein: target of RNA polymerase II cis-regulatory region sequence-specific DNA binding, high-throughput direct assay, PMID 40015273
- SPOM_SPAC1399.01C (SPAC1399.01c), transporter: target of RNA polymerase II cis-regulatory region sequence-specific DNA binding, high-throughput direct assay, PMID 40015273
- SPOM_SPAC1399.06 (SPAC1399.06), uncharacterized protein: target of RNA polymerase II cis-regulatory region sequence-specific DNA binding, high-throughput direct assay, PMID 40015273
- erg11 (SPAC13A11.02c), sterol 14-demethylase: target of RNA polymerase II cis-regulatory region sequence-specific DNA binding, high-throughput direct assay, PMID 40015273
- mcp7 (SPAC13A11.03), protein Mcp7: target of RNA polymerase II cis-regulatory region sequence-specific DNA binding, high-throughput direct assay, PMID 40015273
- gld1 (SPAC13F5.03c), glycerol dehydrogenase Gld1: target of RNA polymerase II cis-regulatory region sequence-specific DNA binding, high-throughput direct assay, PMID 40015273
- sdh2 (SPAC140.01), succinate dehydrogenase iron-sulfur subunit protein: target of RNA polymerase II cis-regulatory region sequence-specific DNA binding, high-throughput direct assay, PMID 40015273
- sfp1 (SPAC16.05c), transcription factor Sfp1: target of RNA polymerase II cis-regulatory region sequence-specific DNA binding, high-throughput direct assay, PMID 40015273
- plb2 (SPAC1786.02), phospholipase: target of RNA polymerase II cis-regulatory region sequence-specific DNA binding, high-throughput direct assay, PMID 40015273
- SPOM_SPAC1786.04 (SPAC1786.04), uncharacterized protein: target of RNA polymerase II cis-regulatory region sequence-specific DNA binding, high-throughput direct assay, PMID 40015273
- SPOM_SPAC17A2.10C (SPAC17A2.10c), uncharacterized protein: target of RNA polymerase II cis-regulatory region sequence-specific DNA binding, high-throughput direct assay, PMID 40015273
- SPOM_SPAC17A2.11 (SPAC17A2.11), uncharacterized protein: target of RNA polymerase II cis-regulatory region sequence-specific DNA binding, high-throughput direct assay, PMID 40015273
- rrp1 (SPAC17A2.12), ATP-dependent DNA helicase: target of RNA polymerase II cis-regulatory region sequence-specific DNA binding, high-throughput direct assay, PMID 40015273
- ilv3 (SPAC17G8.06c), dihydroxy-acid dehydratase: target of RNA polymerase II cis-regulatory region sequence-specific DNA binding, high-throughput direct assay, PMID 40015273
- yaf9 (SPAC17G8.07), NuA4 and Swr1 complex YEATS family subunit Yaf9: target of RNA polymerase II cis-regulatory region sequence-specific DNA binding, high-throughput direct assay, PMID 40015273
- rec24 (SPAC1952.15c), meiotic recombination protein Rec24: target of RNA polymerase II cis-regulatory region sequence-specific DNA binding, high-throughput direct assay, PMID 40015273
- erg5 (SPAC19A8.04), C-22 sterol desaturase Erg5: target of RNA polymerase II cis-regulatory region sequence-specific DNA binding, high-throughput direct assay, PMID 40015273
- plb1 (SPAC1A6.04c), lysophospholipase 1: target of RNA polymerase II cis-regulatory region sequence-specific DNA binding, high-throughput direct assay, PMID 40015273
- SPOM_SPAC1F12.10C (SPAC1F12.10c), NADPH-hemoprotein reductase: target of RNA polymerase II cis-regulatory region sequence-specific DNA binding, high-throughput direct assay, PMID 40015273
- ght3 (SPAC1F8.01), plasma membrane gluconate:proton symporter Ght3: target of RNA polymerase II cis-regulatory region sequence-specific DNA binding, high-throughput direct assay, PMID 40015273
- pdc101 (SPAC1F8.07c), pyruvate decarboxylase: target of RNA polymerase II cis-regulatory region sequence-specific DNA binding, high-throughput direct assay, PMID 40015273
- SPOM_SPAC1F8.08 (SPAC1F8.08), uncharacterized protein: target of RNA polymerase II cis-regulatory region sequence-specific DNA binding, high-throughput direct assay, PMID 40015273
- cir2 (SPAC20G8.04c), electron transfer flavoprotein-ubiquinone oxidoreductase: target of RNA polymerase II cis-regulatory region sequence-specific DNA binding, high-throughput direct assay, PMID 40015273
- isu1 (SPAC227.13c), Fe-sulfur cluster assembly protein Isu1: target of RNA polymerase II cis-regulatory region sequence-specific DNA binding, high-throughput direct assay, PMID 40015273
- SPOM_SPAC22F8.03C (SPAC22F8.03c), uncharacterized protein: target of RNA polymerase II cis-regulatory region sequence-specific DNA binding, high-throughput direct assay, PMID 40015273
- rtr1 (SPAC23A1.16c), RNA polymerase II CTD phosphatase Rtr1: target of RNA polymerase II cis-regulatory region sequence-specific DNA binding, high-throughput direct assay, PMID 40015273
- bbc1 (SPAC23A1.17), SH3 domain-containing protein: target of RNA polymerase II cis-regulatory region sequence-specific DNA binding, high-throughput direct assay, PMID 40015273
- ddr48 (SPAC23H3.15c), protein Ddr48: target of RNA polymerase II cis-regulatory region sequence-specific DNA binding, high-throughput direct assay, PMID 40015273
- gln1 (SPAC23H4.06), glutamate-ammonia ligase Gln1: target of RNA polymerase II cis-regulatory region sequence-specific DNA binding, high-throughput direct assay, PMID 40015273
- hem3 (SPAC24B11.13), hydroxymethylbilane synthase: target of RNA polymerase II cis-regulatory region sequence-specific DNA binding, high-throughput direct assay, PMID 40015273
- SPOM_SPAC24B11.14 (SPAC24B11.14), uncharacterized protein: target of RNA polymerase II cis-regulatory region sequence-specific DNA binding, high-throughput direct assay, PMID 40015273
- aco1 (SPAC24C9.06c), aconitate hydratase: target of RNA polymerase II cis-regulatory region sequence-specific DNA binding, high-throughput direct assay, PMID 40015273
- hxk1 (SPAC24H6.04), hexokinase 1: target of RNA polymerase II cis-regulatory region sequence-specific DNA binding, high-throughput direct assay, PMID 40015273
- SPOM_SPAC24H6.13 (SPAC24H6.13), Ca(2+) transporter: target of RNA polymerase II cis-regulatory region sequence-specific DNA binding, high-throughput direct assay, PMID 40015273
- SPOM_SPAC25B8.12C (SPAC25B8.12c), nucleotide-sugar phosphatase: target of RNA polymerase II cis-regulatory region sequence-specific DNA binding, high-throughput direct assay, PMID 40015273
- isp7 (SPAC25B8.13c), 2-oxoglutarate-Fe(2+) oxygenase superfamily protein: target of RNA polymerase II cis-regulatory region sequence-specific DNA binding, high-throughput direct assay, PMID 40015273
- mug106 (SPAC26F1.05), protein mug106: target of RNA polymerase II cis-regulatory region sequence-specific DNA binding, high-throughput direct assay, PMID 40015273
- gpm1 (SPAC26F1.06), phosphoglycerate mutase Gpm1: target of RNA polymerase II cis-regulatory region sequence-specific DNA binding, high-throughput direct assay, PMID 40015273
- SPOM_SPAC26F1.11 (SPAC26F1.11), uncharacterized protein: target of RNA polymerase II cis-regulatory region sequence-specific DNA binding, high-throughput direct assay, PMID 40015273
- tif51 (SPAC26H5.10c), translation elongation factor eIF5A: target of RNA polymerase II cis-regulatory region sequence-specific DNA binding, high-throughput direct assay, PMID 40015273
- mug56 (SPAC26H5.11), spore wall assembly protein: target of RNA polymerase II cis-regulatory region sequence-specific DNA binding, high-throughput direct assay, PMID 40015273
- SPOM_SPAC27D7.11C (SPAC27D7.11c), But2 family protein: target of RNA polymerase II cis-regulatory region sequence-specific DNA binding, high-throughput direct assay, PMID 40015273
- but1 (SPAC27D7.12c), thioredoxin family protein But1: target of RNA polymerase II cis-regulatory region sequence-specific DNA binding, high-throughput direct assay, PMID 40015273
- SPOM_SPAC27E2.14 (SPAC27E2.14), uncharacterized protein: target of RNA polymerase II cis-regulatory region sequence-specific DNA binding, high-throughput direct assay, PMID 40015273
- eta2 (SPAC31G5.10), RNA polymerase I termination factor, Myb family Eta2: target of RNA polymerase II cis-regulatory region sequence-specific DNA binding, high-throughput direct assay, PMID 40015273
- SPOM_SPAC323.07C (SPAC323.07c), MatE family transporter: target of RNA polymerase II cis-regulatory region sequence-specific DNA binding, high-throughput direct assay, PMID 40015273
- rmp1 (SPAC323.08), ribonuclease MRP complex subunit: target of RNA polymerase II cis-regulatory region sequence-specific DNA binding, high-throughput direct assay, PMID 40015273
- dbl4 (SPAC328.02), ubiquitin-protein ligase: target of RNA polymerase II cis-regulatory region sequence-specific DNA binding, high-throughput direct assay, PMID 40015273
- tps1 (SPAC328.03), alpha,alpha-trehalose-phosphate synthase (UDP-forming): target of RNA polymerase II cis-regulatory region sequence-specific DNA binding, high-throughput direct assay, PMID 40015273
- nde1 (SPAC3A11.07), NADH dehydrogenase: target of RNA polymerase II cis-regulatory region sequence-specific DNA binding, high-throughput direct assay, PMID 40015273
- msw1 (SPAC3G9.13c), tryptophan--tRNA (Trp) ligase Msw1: target of RNA polymerase II cis-regulatory region sequence-specific DNA binding, high-throughput direct assay, PMID 40015273
- sak1 (SPAC3G9.14), DNA-binding transcription factor Sak1: target of RNA polymerase II cis-regulatory region sequence-specific DNA binding, high-throughput direct assay, PMID 40015273
- mms1 (SPAC3H8.05c), E3 ubiquitin ligase complex subunit Mms1: target of RNA polymerase II cis-regulatory region sequence-specific DNA binding, high-throughput direct assay, PMID 40015273
- aur1 (SPAC3H8.06), inositol phosphorylceramide synthase Aur1: target of RNA polymerase II cis-regulatory region sequence-specific DNA binding, high-throughput direct assay, PMID 40015273
- ptc4 (SPAC4A8.03c), mitochondrial serine/threonine protein phosphatase PP2C catalytic subunit Ptc4: target of RNA polymerase II cis-regulatory region sequence-specific DNA binding, high-throughput direct assay, PMID 40015273
- isp6 (SPAC4A8.04), vacuolar serine protease Isp6: target of RNA polymerase II cis-regulatory region sequence-specific DNA binding, high-throughput direct assay, PMID 40015273
- puf5 (SPAC4G8.03c), pumilio family RNA-binding protein Puf5: target of RNA polymerase II cis-regulatory region sequence-specific DNA binding, high-throughput direct assay, PMID 40015273
- SPOM_SPAC4H3.01 (SPAC4H3.01), DNAJ domain-containing protein type Caj1/Djp1: target of RNA polymerase II cis-regulatory region sequence-specific DNA binding, high-throughput direct assay, PMID 40015273
- pyk1 (SPAC4H3.10c), pyruvate kinase: target of RNA polymerase II cis-regulatory region sequence-specific DNA binding, high-throughput direct assay, PMID 40015273
- mug115 (SPAC56F8.14c), protein mug115: target of RNA polymerase II cis-regulatory region sequence-specific DNA binding, high-throughput direct assay, PMID 40015273
- SPOM_SPAC56F8.15 (SPAC56F8.15), uncharacterized protein: target of RNA polymerase II cis-regulatory region sequence-specific DNA binding, high-throughput direct assay, PMID 40015273
- adh4 (SPAC5H10.06c), alcohol dehydrogenase Adh4: target of RNA polymerase II cis-regulatory region sequence-specific DNA binding, high-throughput direct assay, PMID 40015273
- SPOM_SPAC5H10.07 (SPAC5H10.07), uncharacterized protein: target of RNA polymerase II cis-regulatory region sequence-specific DNA binding, high-throughput direct assay, PMID 40015273
- acp2 (SPAC631.01c), F-actin-capping protein beta subunit acp2: target of RNA polymerase II cis-regulatory region sequence-specific DNA binding, high-throughput direct assay, PMID 40015273
- bdf2 (SPAC631.02), bromodomain-containing protein: target of RNA polymerase II cis-regulatory region sequence-specific DNA binding, high-throughput direct assay, PMID 40015273
- hry1 (SPAC869.06c), cation-binding HHE domain-containing protein: target of RNA polymerase II cis-regulatory region sequence-specific DNA binding, high-throughput direct assay, PMID 40015273
- mrs3 (SPAC8C9.12c), mitochondrial iron ion transporter: target of RNA polymerase II cis-regulatory region sequence-specific DNA binding, high-throughput direct assay, PMID 40015273
- SPOM_SPAC9E9.01 (SPAC9E9.01), uncharacterized protein: target of RNA polymerase II cis-regulatory region sequence-specific DNA binding, high-throughput direct assay, PMID 40015273
- leu2 (SPAC9E9.03), 3-isopropylmalate dehydratase Leu2: target of RNA polymerase II cis-regulatory region sequence-specific DNA binding, high-throughput direct assay, PMID 40015273
- mug153 (SPACUNK4.19), protein mug153: target of RNA polymerase II cis-regulatory region sequence-specific DNA binding, high-throughput direct assay, PMID 40015273
- pfl2 (SPAPB15E9.01c), protein Pfl2: target of RNA polymerase II cis-regulatory region sequence-specific DNA binding, high-throughput direct assay, PMID 40015273
- SPOM_SPAPB15E9.02C (SPAPB15E9.02c), uncharacterized protein: target of RNA polymerase II cis-regulatory region sequence-specific DNA binding, high-throughput direct assay, PMID 40015273
- SPOM_SPAPB1A10.07C (SPAPB1A10.07c), sphingolipid biosynthesis protein: target of RNA polymerase II cis-regulatory region sequence-specific DNA binding, high-throughput direct assay, PMID 40015273
- pof15 (SPAPB1A10.14), F-box protein: target of RNA polymerase II cis-regulatory region sequence-specific DNA binding, high-throughput direct assay, PMID 40015273
- glt1 (SPAPB1E7.07), glutamate synthase Glt1: target of RNA polymerase II cis-regulatory region sequence-specific DNA binding, high-throughput direct assay, PMID 40015273
- agl1 (SPAPB24D3.10c), maltose alpha-glucosidase Agl1: target of RNA polymerase II cis-regulatory region sequence-specific DNA binding, high-throughput direct assay, PMID 40015273
- pmc1 (SPAPB2B4.04c), P2 type calcium transporting P-type ATPase Pmc1: target of RNA polymerase II cis-regulatory region sequence-specific DNA binding, high-throughput direct assay, PMID 40015273
- exg1 (SPBC1105.05), cell wall glucan 1,6-beta-glucosidase Exg1: target of RNA polymerase II cis-regulatory region sequence-specific DNA binding, high-throughput direct assay, PMID 40015273
- SPOM_SPBC1105.13C (SPBC1105.13c), uncharacterized protein: target of RNA polymerase II cis-regulatory region sequence-specific DNA binding, high-throughput direct assay, PMID 40015273
- SPOM_SPBC1289.14 (SPBC1289.14), adducin: target of RNA polymerase II cis-regulatory region sequence-specific DNA binding, high-throughput direct assay, PMID 40015273
- SPOM_SPBC12C2.03C (SPBC12C2.03c), methionine synthase reductase: target of RNA polymerase II cis-regulatory region sequence-specific DNA binding, high-throughput direct assay, PMID 40015273
- pst1 (SPBC12C2.10c), Clr6 I prime and Rpd3L histone deacetylase complex subunit Pst1: target of RNA polymerase II cis-regulatory region sequence-specific DNA binding, high-throughput direct assay, PMID 40015273
- SPOM_SPBC12C2.14C (SPBC12C2.14c), uncharacterized protein: target of RNA polymerase II cis-regulatory region sequence-specific DNA binding, high-throughput direct assay, PMID 40015273
- ptr2 (SPBC13A2.04c), PTR family peptide transporter: target of RNA polymerase II cis-regulatory region sequence-specific DNA binding, high-throughput direct assay, PMID 40015273
- pgk1 (SPBC14F5.04c), phosphoglycerate kinase Pgk1: target of RNA polymerase II cis-regulatory region sequence-specific DNA binding, high-throughput direct assay, PMID 40015273
- dhx29 (SPBC15C4.05), ATP-dependent RNA/DNA helicase: target of RNA polymerase II cis-regulatory region sequence-specific DNA binding, high-throughput direct assay, PMID 40015273
- gsf1 (SPBC15D4.02), protein gsf1: target of RNA polymerase II cis-regulatory region sequence-specific DNA binding, high-throughput direct assay, PMID 40015273
- ght4 (SPBC1683.08), hexose transporter Ght4: target of RNA polymerase II cis-regulatory region sequence-specific DNA binding, high-throughput direct assay, PMID 40015273
- pcl1 (SPBC1683.10c), Fe(2+) transporter Pcl1: target of RNA polymerase II cis-regulatory region sequence-specific DNA binding, high-throughput direct assay, PMID 40015273
- fhn1 (SPBC1685.13), eisosome assembly protein Fhn1: target of RNA polymerase II cis-regulatory region sequence-specific DNA binding, high-throughput direct assay, PMID 40015273
- chs2 (SPBC1709.01), chitin synthase-like protein 2: target of RNA polymerase II cis-regulatory region sequence-specific DNA binding, high-throughput direct assay, PMID 40015273
- pst3 (SPBC1734.16c), SIN3 family co-repressor, Clr6 and Rpd3L histone deacetylase complex subunit Pst3: target of RNA polymerase II cis-regulatory region sequence-specific DNA binding, high-throughput direct assay, PMID 40015273
- rpl1102 (SPBC17G9.10), 60S ribosomal protein uL5: target of RNA polymerase II cis-regulatory region sequence-specific DNA binding, high-throughput direct assay, PMID 40015273
- pyr1 (SPBC17G9.11c), pyruvate carboxylase Pyr1: target of RNA polymerase II cis-regulatory region sequence-specific DNA binding, high-throughput direct assay, PMID 40015273
- eno101 (SPBC1815.01), enolase: target of RNA polymerase II cis-regulatory region sequence-specific DNA binding, high-throughput direct assay, PMID 40015273
- ubp11 (SPBC19C2.04c), ubiquitin hydrolase Ubp11: target of RNA polymerase II cis-regulatory region sequence-specific DNA binding, high-throughput direct assay, PMID 40015273
- mug124 (SPBC19C2.06c), protein mug124: target of RNA polymerase II cis-regulatory region sequence-specific DNA binding, high-throughput direct assay, PMID 40015273
- fba1 (SPBC19C2.07), fructose-bisphosphate aldolase Fba1: target of RNA polymerase II cis-regulatory region sequence-specific DNA binding, high-throughput direct assay, PMID 40015273
- prp38 (SPBC19C2.08), U4/U5/U6 small nuclear ribonucleoprotein complex subunit PRP38: target of RNA polymerase II cis-regulatory region sequence-specific DNA binding, high-throughput direct assay, PMID 40015273
- SPOM_SPBC19C7.04C (SPBC19C7.04c), uncharacterized protein: target of RNA polymerase II cis-regulatory region sequence-specific DNA binding, high-throughput direct assay, PMID 40015273
- ccr1 (SPBC29A10.01), NADPH--hemoprotein reductase: target of RNA polymerase II cis-regulatory region sequence-specific DNA binding, high-throughput direct assay, PMID 40015273
- dbl8 (SPBC29A10.10c), ATP-dependent RNA helicase Dbl8: target of RNA polymerase II cis-regulatory region sequence-specific DNA binding, high-throughput direct assay, PMID 40015273
- atf1 (SPBC29B5.01), Atf-CREB family transcription factor Atf1: target of RNA polymerase II cis-regulatory region sequence-specific DNA binding, high-throughput direct assay, PMID 40015273
- aly2 (SPBC2D10.04), arrestin Aly1-like protein: target of RNA polymerase II cis-regulatory region sequence-specific DNA binding, high-throughput direct assay, PMID 40015273
- psu2 (SPBC2G2.17c), beta-glucosidase Psu2: target of RNA polymerase II cis-regulatory region sequence-specific DNA binding, high-throughput direct assay, PMID 40015273
- SPOM_SPBC31A8.02 (SPBC31A8.02), pseudo: target of RNA polymerase II cis-regulatory region sequence-specific DNA binding, high-throughput direct assay, PMID 40015273
- mub1 (SPBC31F10.10c), MYND-type zinc finger protein Mub1: target of RNA polymerase II cis-regulatory region sequence-specific DNA binding, high-throughput direct assay, PMID 40015273
- tdh1 (SPBC32F12.11), glyceraldehyde-3-phosphate dehydrogenase Tdh1: target of RNA polymerase II cis-regulatory region sequence-specific DNA binding, high-throughput direct assay, PMID 40015273
- nep2 (SPBC32H8.02c), NEDD8 protease Nep2: target of RNA polymerase II cis-regulatory region sequence-specific DNA binding, high-throughput direct assay, PMID 40015273
- SPOM_SPBC32H8.15 (SPBC32H8.15), uncharacterized protein: target of RNA polymerase II cis-regulatory region sequence-specific DNA binding, high-throughput direct assay, PMID 40015273
- pfl7 (SPBC359.04c), DIPSY family glycoprotein Pfl7: target of RNA polymerase II cis-regulatory region sequence-specific DNA binding, high-throughput direct assay, PMID 40015273
- abc3 (SPBC359.05), multi drug resistance-associated protein abc3: target of RNA polymerase II cis-regulatory region sequence-specific DNA binding, high-throughput direct assay, PMID 40015273
- mug14 (SPBC359.06), adducin, involved in actin cytoskeleton organization: target of RNA polymerase II cis-regulatory region sequence-specific DNA binding, high-throughput direct assay, PMID 40015273
- SPOM_SPBC36.02C (SPBC36.02c), spermidine family transporter: target of RNA polymerase II cis-regulatory region sequence-specific DNA binding, high-throughput direct assay, PMID 40015273
- but2 (SPBC3D6.02), But2 family protein But2: target of RNA polymerase II cis-regulatory region sequence-specific DNA binding, high-throughput direct assay, PMID 40015273
- sul1 (SPBC3H7.02), sulfate transporter: target of RNA polymerase II cis-regulatory region sequence-specific DNA binding, high-throughput direct assay, PMID 40015273
- kgd1 (SPBC3H7.03c), alpha-ketoglutarate dehydrogenase: target of RNA polymerase II cis-regulatory region sequence-specific DNA binding, high-throughput direct assay, PMID 40015273
- SPOM_SPBC409.08 (SPBC409.08), spermine family transporter: target of RNA polymerase II cis-regulatory region sequence-specific DNA binding, high-throughput direct assay, PMID 40015273
- usp102 (SPBC4B4.07c), U1 snRNP-associated protein Usp102: target of RNA polymerase II cis-regulatory region sequence-specific DNA binding, high-throughput direct assay, PMID 40015273
- ght2 (SPBC4B4.08), plasma membrane glucose/fructose:proton symporter Ght2: target of RNA polymerase II cis-regulatory region sequence-specific DNA binding, high-throughput direct assay, PMID 40015273
- mrl1 (SPBC530.09c), cation-dependent mannose-6-phosphate cargo receptor: target of RNA polymerase II cis-regulatory region sequence-specific DNA binding, high-throughput direct assay, PMID 40015273
- anc1 (SPBC530.10c), ATP:ADP antiporter Anc1: target of RNA polymerase II cis-regulatory region sequence-specific DNA binding, high-throughput direct assay, PMID 40015273
- SPOM_SPBC609.01 (SPBC609.01), Dis3-like exonuclease family protein: target of RNA polymerase II cis-regulatory region sequence-specific DNA binding, high-throughput direct assay, PMID 40015273
- SPOM_SPBC887.16 (SPBC887.16), uncharacterized protein: target of RNA polymerase II cis-regulatory region sequence-specific DNA binding, high-throughput direct assay, PMID 40015273

Regulon: php3 regulon
Regulator gene: SPAC23C11.08, CCAAT-binding factor complex subunit Php3
